Relations of Homo sapiens ZNF443 in Comparative Toxicogenomics Database, through Pathway Commons
Pathway Commons computed the links between genes from records about chemicals. Many just mean that two genes share a chemical or a treatment in the cited papers.

ZNF443 has its state changed by AQP7 [PMID 11972053, 32406909]; AQP9 [PMID 11972053, 19341753, 32406909]; AS3MT [PMID 28537708, 32406909]; CTSL [PMID 23968587, 32406909]; GSTO1 [PMID 16930657, 32406909]; PNP [PMID 12928150, 19248796, 32406909]; SLCO1B1 [PMID 16479312, 32406909].
ZNF443 is affected by (-)-demecolcine [PMID 23649840]; 17beta-estradiol [PMID 23373633]; N(alpha)-methyl-L-tryptophan [PMID 31054353]; Vincristine [PMID 23649840]; Vitamin E [PMID 19244175]; arsenite(3-) [PMID 32406909]; benzo[a]pyrene [PMID 27901495]; benzo[a]pyrene diol epoxide I [PMID 20382639]; cadmium atom [PMID 21120746]; cadmium dichloride [PMID 12160620]; cisplatin [PMID 27594783]; disodium selenite [PMID 18175754]; formaldehyde [PMID 20655997]; nickel sulfate [PMID 22714537]; paracetamol [PMID 21420995]; potassium chromate [PMID 22714537]; temozolomide [PMID 31758290]; testosterone enanthate [PMID 17440010]; valproic acid [PMID 28001369].
ZNF443 is in a complex with G3BP1.